Organism: Arabidopsis thaliana
Cofactors: Fe2+
EC: 1.14.18.9

## Function
Non-heme iron oxygenase involved in sterols biosynthesis. 4,4-dimethyl-9-beta,19-cyclopropylsterols such as 24-methylenecycloartanol are the preferred substrates.

## Reactions catalysed
24-Methylenecycloartanol => Cycloeucalenol

Enzyme or complex: Methylsterol monooxygenase 1-1 (SMO1-1, UniProt Q8L7W5)